Caption: The cholinergic anti-inflammatory pathway (CAP) and its impairment in the case of SARS-2-CoV infection. Cellular virus invasion leads despite local liberation of pro-inflammatory cytokines (i.e. IL 1β, IL 6, IL 8, TNF α) to afferent vagal signaling. In central vagal structures (solitary nucleus (NTS), dorsal motor nucleus of the vagus (DMV)) this signal is after receiving (NTS) and interactional communication to different central instances via a M1 agonist responsive cholinergic brain network transformed into an appropriate efferent vagal impulse (DMV), which is liberating acetylcholine (ACh) at the spot of injury. Thus, cytokine distribution is controlled by somatotopically vagal secreted acetylcholine (ACh) coupling to α7-nicotinergic-acetylcholine receptors (α7AChR´s), this way blocking the cytokine transcriptional factor nuclear factor kappa B (nf-κB). This mechanism is dependent on appropriate parasympathetic (vagal) representation within the autonomic nervous system (ANS). Depressed vagal tone leads to functional impairment of CAP with subsequent excessive cytokine distribution (cytokine storm) followed by tissue injury, pulmonal dysfunction, ARDS and immune paralysis, whereas in the case of ANS balance, controlled cytokine distribution is generating tissue repair and virus elimination
Paper: Autonomic balance determines the severity of COVID-19 courses. M. Leitzke, et al. Bioelectron Med. 2020;6:22. PMC7683278, F1
Pathway figure: Cholinergic anti-inflammatory pathway (CAP) and its impairment in the case of SARS-2-CoV infection
